AMY1B (Homo sapiens): relations recorded in HumanCyc
The pairs below are inferred automatically from reactions and complexes. Any citations are for those, not for the pair itself.

AMY1B catalyses a step that precedes the step catalysed by GANC.
AMY1B controls consumption of starch.
AMY1B controls production of alpha-D-Glcp-(1->4)-alpha-D-Glcp-(1->4)-alpha-D-Glcp-(1->4)-alpha-D-Glcp-(1->4)-alpha-D-Glcp-(1->4)-D-Glcp; glucose; maltose [PMID 2452973, 8368500, 10769135, 15299664].